Cyclin A2-CDK2 complex
Organism: Rattus norvegicus
Complex Portal accession: CPX-2068
Assembly: Heterodimer

Required in G1 phase of cell cycle. Complex formation enables substrate binding to the kinase, leads to a rearrangement of the catalytic site and exposes Thr-160 of CDK2 for phosphorylation and subsequent activation.

Gene Ontology: cyclin A2-CDK2 complex (GO:0097124); G1 phase (GO:0051318)

Components:
Cdk2 (Cyclin-dependent kinase 2, UniProt Q63699), 1 copy
UniProt Q6GX89, 1 copy

EC: 2.7.11.22
Evidence: biological system reconstruction evidence based on orthology evidence used in manual assertion (ECO:0005544)